Curated chemical-gene interactions, Comparative Toxicogenomics Database
Organism: Cricetulus griseus

The compound analog results in decreased activity of protein:
- TERT (PMID 11563329)

Compound: 2'-deoxyadenosine triphosphate (MeSH C026600)
